ORP2A, oxysterol binding protein-related protein 2A (Arabidopsis thaliana)
============================================================

Lipid-related gene in the LIPID MAPS Proteome Database (LMP010719). Gene ID 828349. UniProt Q940Y1.

Synonyms: F7K2.120; F7K2_120; ORP2A; OSBP(oxysterol binding protein)-related protein 2A
Alternate names: oxysterol binding protein-related protein 2A
Function: May be involved in the transport of sterols. {ECO:0000250}.
Similarity: Belongs to the OSBP family. {ECO:0000305}.
Similarity: Contains 1 PH domain. {ECO:0000255 PROSITE- ProRule:PRU00145}.
Tissue Specificity: Expressed in roots, leaves, stems and flowers. {ECO:0000269 PubMed:16897474}.
GO function: lipid binding (IEA)
GO process: lipid transport (IEA)
Domains: Oxysterol-binding protein; Pleckstrin homology domain; Pleckstrin homology-like domain